Pathway: Amino-acid degradation
Organism: Pseudomonas putida (strain ATCC 47054 / DSM 6125 / CFBP 8728 / NCIMB 11950 / KT2440)

Class: Amino-acid degradation

Member: 2-aminoadipate transaminase, gene PP_4108, UniProt Q88FI7, EC 2.6.1.39
  L-2-aminoadipate + 2-oxoglutarate => 2-oxoadipate + L-glutamate [RHEA:12601] PMID:31064836
  5-aminopentanoate + 2-oxoglutarate = 5-oxopentanoate + L-glutamate [RHEA:10212] PMID:31064836
  Cofactors: pyridoxal 5'-phosphate
  Evidence for the pathway: experimental (PMID:31064836)
Member: Glutarate-semialdehyde dehydrogenase, gene davD (PP_0213), UniProt Q88RC0, EC 1.2.1.-
  5-oxopentanoate + NADP(+) + H2O = glutarate + NADPH + 2 H(+) [RHEA:57832]
  Evidence for the pathway: by similarity
Member: Glutarate 2-hydroxylase, gene glaH (PP_2909), UniProt Q88IU0, EC 1.14.11.64
  glutarate + 2-oxoglutarate + O2 => (S)-2-hydroxyglutarate + succinate + CO2 [RHEA:13821] PMID:31064836
  Cofactors: Fe(2+)
  Evidence for the pathway: experimental (PMID:31064836)
Member: 2-oxoadipate dioxygenase/decarboxylase, gene hglS (PP_5260), UniProt Q88CC1, EC 1.13.11.93
  2-oxoadipate + O2 => (R)-2-hydroxyglutarate + CO2 [RHEA:71787] PMID:31064836, PMID:32523014
  Cofactors: Fe(2+)
  Regulation: Inhibited by EDTA.
  Evidence for the pathway: experimental (PMID:31064836)
Member: D-2-hydroxyglutarate dehydrogenase, gene ydiJ (PP_4493), UniProt Q88EH0, EC 1.1.99.39
  (R)-2-hydroxyglutarate + A => 2-oxoglutarate + AH2 [RHEA:38295] PMID:31064836
  Cofactors: [4Fe-4S] cluster, FAD
  Function: Catalyzes the oxidation of D-2-hydroxyglutarate (D-2-HGA) to 2-oxoglutarate (Probable). Is involved in a D-lysine catabolic pathway (PubMed:31064836).
  Evidence for the pathway: experimental (PMID:31064836)
